Centrosome maturation

Organism: Homo sapiens
Source: Reactome R-HSA-380287

The centrosome is the primary microtubule organizing center (MTOC) in vertebrate cells and plays an important role in orchestrating the formation of the mitotic spindle. Centrosome maturation is an early event in this process and involves a major reorganization of centrosomal material at the G2/M transition. During maturation, centrosomes undergo a dramatic increase in size and microtubule nucleating capacity. As part of this process, a number of proteins and complexes, including some that are required for microtubule nucleation and anchoring, are recruited to the centrosome while others that are required for organization of interphase microtubules and centrosome cohesion are lost (reviewed in Schatten, 2008; Raynaud-Messina and Merdes 2007).
PMID: 18437411, 17178454

Part of: G2/M Transition
Child pathways:
- Recruitment of mitotic centrosome proteins and complexes
- Loss of proteins required for interphase microtubule organization from the centrosome

Genes (sub-pathways included) (81): ACTR1A, AKAP9, ALMS1, CCP110, CDK1, CDK11A, CDK11B, CDK5RAP2, CEP131, CEP135, CEP152, CEP164, CEP192, CEP250, CEP290, CEP41, CEP43, CEP57, CEP63, CEP70, CEP72, CEP76, CEP78, CETN2, CKAP5, CLASP1, CNTRL, CPAP, CSNK1D, CSNK1E, DCTN1, DCTN2, DCTN3, DYNC1H1, DYNC1I2, DYNLL1, HAUS1, HAUS2, HAUS3, HAUS4, HAUS5, HAUS6, HAUS7, HAUS8, HSP90AA1, MAPRE1, MZT1, MZT2A, MZT2B, NDE1, NEDD1, NEK2, NINL, NME7, ODF2, OFD1, PAFAH1B1, PCM1, PCNT, PLK1, PLK4, PPP2R1A, PRKACA, PRKAR2B, SDCCAG8, SFI1, SSNA1, TUBA1A, TUBA4A, TUBB, TUBB4A, TUBB4B, TUBG1, TUBG2, TUBGCP2, TUBGCP3, TUBGCP4, TUBGCP5, TUBGCP6, YWHAE, YWHAG